Insulin signaling pathway
Prospective Nutraceutical Effects of Cinnamon Derivatives Against Insulin Resistance in Type II Diabetes Mellitus—Evidence From the Literature. Saima Naz Mohsin, et al. Dose Response. 2023;21(3):15593258231200527. PMC10494518, F1

Insulin signaling pathway. Protein-tyrosine phosphatase 1B; PTP1B, insulin receptor substrate; IRS, ROCK, PIP, Rho-kinase; PTEN, phosphatase, phosphatidylinositol phosphate; and tension homologue deleted on chromosome 10; Pleckstrin homology domain; PDK, PH domain, GβL, phosphoinositide-dependent protein kinase; G-protein beta subunit like; mTOR, substrate; PKCλ/ζ, protein kinase C λ and mammalian target of rapamycin; AS160, 160 kDa Akt ζ; GLUT4, glucose transporter 4.15

Automatic matches of the figure's words to Homo sapiens gene names (unchecked): IRS1, GRB2, PDK1, MTOR, CBL, CRK
